Organisms with evidence: Escherichia coli str. K-12 substr. MG1655, Saccharopolyspora spinosa, Haloferax volcanii, Streptomyces antibioticus, Saccharopolyspora erythraea NRRL 2338, Escherichia coli, Streptomyces sp. KCTC 0041BP, Aneurinibacillus thermoaerophilus, Streptomyces venezuelae, Actinoalloteichus caeruleus, Streptomyces argillaceus, Streptomyces ravidus, Streptomyces fradiae, Streptomyces peucetius subsp. caesius, Sulfurisphaera tokodaii, Micromonospora megalomicea, Streptomyces venezuelae ATCC 10712, Amycolatopsis orientalis
Source: MetaCyc
The source copy stores no step order; order and directions below are inferred from shared metabolites.

Steps:
1. dTTP + α-D-glucopyranose 1-phosphate + H+ => dTDP-α-D-glucose + diphosphate (EC 2.7.7.24)
   enzyme: dTDP-glucose pyrophosphorylase [Escherichia coli], encoded by rffH (b3789); located in cytosol
   enzyme: glucose-1-phosphate thymidylyltransferase [Saccharopolyspora spinosa], encoded by gtt (Q93EK1)
   enzyme: glucose-1-phosphate thymidylyltransferase [Haloferax volcanii], encoded by agl11 (HVO_2057)
   enzyme: glucose-1-phosphate thymidylyltransferase [Streptomyces antibioticus], encoded by oleS (Q9RR29)
   enzyme: glucose-1-phosphate thymidylyltransferase [Saccharopolyspora erythraea], encoded by rfbA (A4FPS2)
   enzyme: glucose-1-phosphate thymidylyltransferase [Escherichia coli], encoded by rmlA (Q6E7F3)
   enzyme: glucose-1-phosphate thymidylyltransferase [Streptomyces sp. KCTC 0041BP], encoded by gerD (Q331R2)
   enzyme: glucose-1-phosphate thymidylyltransferase [Aneurinibacillus thermoaerophilus], encoded by rmlA (Q6T1W3)
   enzyme: glucose-1-phosphate thymidylyltransferase [Streptomyces venezuelae], encoded by desIII (Q9ZGH2), jadQ
   enzyme: glucose-1-phosphate thymidylyltransferase [Actinoalloteichus caeruleus], encoded by novV (Q9L9E6)
   enzyme: dTDP-glucose pyrophosphorylase [Escherichia coli], encoded by rfbA (b2039); cofactors: Mg2+; inhibited by UDP-D-glucose (competitive), diphosphate, dTDP-β-L-rhamnose, dTDP-α-D-glucose; located in cytosol
   enzyme: glucose-1-phosphate thymidylyltransferase, gene not recorded
   enzyme: glucose-1-phosphate thymidylyltransferase [Streptomyces argillaceus], encoded by mtmD (Q194R4)
   enzyme: glucose-1-phosphate thymidylyltransferase [Streptomyces ravidus], encoded by ravd (D1H0J0)
   enzyme: glucose-1-phosphate thymidylyltransferase [Streptomyces fradiae], encoded by tylA1 (Q54143)
   enzyme: glucose-1-phosphate thymidylyltransferase [Streptomyces peucetius subsp. caesius], encoded by dnmL (C6K8M0)
   enzyme: glucose-1-phosphate thymidylyltransferase [Sulfolobus tokodaii], encoded by ST0452 (STK_04520); cofactors: Mg2+
   enzyme: glucose-1-phosphate thymidylyltransferase [Micromonospora megalomicea], encoded by megL
2. dTDP-α-D-glucose => H2O + dTDP-4-dehydro-6-deoxy-α-D-glucopyranose (EC 4.2.1.46)
   enzyme: dTDP-glucose 4,6-dehydratase [Streptomyces sp. KCTC 0041BP], encoded by gerE (Q331R3); cofactors: NAD+
   enzyme: dTDP-glucose 4,6-dehydratase [Escherichia coli], encoded by rmlB (Q6E7F4)
   enzyme: dTDP-glucose 4,6-dehydratase [Aneurinibacillus thermoaerophilus], encoded by rmlB (Q6T1W2)
   enzyme: dTDP-glucose 4,6-dehydratase [Streptomyces venezuelae], encoded by desIV (Q9ZGH3), jadT (Q939Q5)
   enzyme: dTDP-glucose 4,6-dehydratase [Actinoalloteichus caeruleus], encoded by novT (Q9L9E8)
   enzyme: dTDP-glucose 4,6-dehydratase, gene not recorded
   enzyme: dTDP-glucose 4,6-dehydratase [Streptomyces fradiae], encoded by tylA2 (Q54144)
   enzyme: dTDP-glucose 4,6-dehydratase [Escherichia coli], encoded by rfbB (b2041); cofactors: NAD+; inhibited by R'C(R)SH, dTDP-6-deoxy-α-D-glucose (competitive); located in cytosol
   enzyme: dTDP-glucose 4,6-dehydratase [Streptomyces argillaceus], encoded by mtmE (Q194R3)
   enzyme: dTDP-D-glucose 4,6-dehydratase [Streptomyces peucetius subsp. caesius], encoded by dnmM (Q9R5L1); cofactors: NAD+
   enzyme: dTDP-glucose 4,6-dehydratase [Streptomyces ravidus], encoded by ravE (D1H0J1); cofactors: NAD+
   enzyme: dTDP-glucose 4,6-dehydratase [Streptomyces antibioticus], encoded by oleE (Q9RR28)
   enzyme: dTDP-glucose-4,6-dehydratase [Haloferax volcanii], encoded by agl12 (HVO_2059)
   enzyme: dTDP-glucose 4,6-dehydratase [Saccharopolyspora erythraea], encoded by gdh (Q54116); cofactors: NAD+; inhibited by dTTP (competitive), dTDP (competitive)
   enzyme: dTDP-glucose 4,6-dehydratase [Escherichia coli], encoded by rffG (b3788); cofactors: NAD+; located in cytosol
   enzyme: dTDP-glucose 4,6-dehydratase [Saccharopolyspora spinosa], encoded by gdh (Q93EK0); activated by NAD+
   enzyme: dTDP-glucose 4,6-dehydratase [Micromonospora megalomicea], encoded by megM
3. dTDP-4-dehydro-6-deoxy-α-D-glucopyranose => dTDP-2,6-dideoxy-D-glycero-hex-2-enos-4-ulose + H2O + H+
   enzyme: dTDP-4-dehydro-6-deoxy-D-glucose 2,3-dehydratase [Streptomyces argillaceus], encoded by mtmV (Q194Q2)
   enzyme: dTDP-4-dehydro-6-deoxy-D-glucose 2,3-dehydratase [Saccharopolyspora spinosa], encoded by spnO (A8926_6443)
   enzyme: dTDP-4-dehydro-6-deoxy-D-glucose 2,3-dehydratase [Saccharopolyspora erythraea], encoded by eryBVI (A4F7N4)
   enzyme: dTDP-4-dehydro-6-deoxy-D-glucose 2,3-dehydratase [Amycolatopsis orientalis], encoded by evaA (O52793)
   enzyme: dTDP-4-dehydro-6-deoxy-D-glucose 2,3-dehydratase [Streptomyces antibioticus], encoded by oleV (Q9RR31)
   enzyme: dTDP-4-dehydro-6-deoxy-D-glucose 2,3-dehydratase [Micromonospora megalomicea], encoded by megBVI (Q9F841)
   enzyme: dTDP-4-dehydro-6-deoxy-D-glucose 2,3-dehydratase [Streptomyces venezuelae], encoded by jadO (Q9AL96)
4. dTDP-2,6-dideoxy-D-glycero-hex-2-enos-4-ulose + H+ => dTDP-3,4-didehydro-2,6-dideoxy-α-D-glucose (spontaneous)
5. dTDP-3,4-didehydro-2,6-dideoxy-α-D-glucose + L-glutamate <=> dTDP-3-amino-4-dehydro-2,3,6-trideoxy-α-D-glucose + 2-oxoglutarate (EC 2.6.1.-)
   enzyme: dTDP-3,4-didehydro-2,6-dideoxy-α-D-glucose aminotransferase [Amycolatopsis orientalis], encoded by evaB (O52807); cofactors: pyridoxal 5'-phosphate
   enzyme: dTDP-2,6-dideoxy-D-glycero-hex-2-enos-4-ulose transaminase [Micromonospora megalomicea], encoded by megDII (Q9F837)
6. 2 S-adenosyl-L-methionine + dTDP-3-amino-4-dehydro-2,3,6-trideoxy-α-D-glucose => 2 S-adenosyl-L-homocysteine + dTDP-3-N,N-dimethylamino-4-oxo-2,3,6-trideoxy-α-D-glucose + 2 H+ (EC 2.1.1.-)
   enzyme: dTDP-3-amino-4-oxo-2,3,6-trideoxy-α-D-glucose N,N-dimethyltransferase [Micromonospora megalomicea], encoded by megDIII (Q9F836)
7. dTDP-3-N,N-dimethylamino-4-oxo-2,3,6-trideoxy-α-D-glucose => dTDP-3-N,N-dimethylamino-4-oxo-2,3,6-trideoxy-α-L-glucose (EC 5.1.3.-)
   enzyme: dTDP-3-N,N-dimethylamino-4-oxo-2,3,6-trideoxy-α-D-glucose 5-epimerase [Micromonospora megalomicea], encoded by megDIV (Q9F835)
8. dTDP-3-N,N-dimethylamino-4-oxo-2,3,6-trideoxy-α-L-glucose + NADPH + H+ => dTDP-L-megosamine + NADP+ (EC 1.1.1.-)
   enzyme: dTDP-3-N,N-dimethylamino-4-oxo-2,3,6-trideoxy-α-L-glucose 4-ketoreductase [Micromonospora megalomicea], encoded by megDV (Q9F834)

Genes (43): rffH, gtt, agl11, oleS, rfbA, rmlA, gerD, desIII, novV, mtmD, ravd, tylA1, dnmL, ST0452, megL, jadQ, gerE, rmlB, desIV, novT, tylA2, rfbB, jadT, mtmE, dnmM, ravE, oleE, agl12, gdh, rffG, megM, mtmV, spnO, eryBVI, evaA, oleV, megBVI, jadO, evaB, megDII, megDIII, megDIV, megDV

This is the pathway dTDP-β-L-megosamine biosynthesis

Identifier: PWY-7104
Synonyms: dTDP-β-L-megosamine biosynthesis
Pathway class: dTDP-sugar Biosynthesis
Part of: superpathway of megalomicin A biosynthesis; superpathway of dTDP-glucose-derived antibiotic building blocks biosynthesis
Expected taxonomic range: Bacteria
Key reactions: dTDP-3-N,N-dimethylamino-4-oxo-2,3,6-trideoxy-alpha-L-glucose 4-ketoreductase
